Regulog: LacR - Staphylococcaceae
Species: Staphylococcaceae
Database: RegPrecise 3
Biological process: Lactose utilization
Effector: Galactose-6-phosphate
Regulator family: DeoR
Regulator type: Transcription factor
Regulation mode: repressor
Genomes: Staphylococcus aureus subsp. aureus N315 (7 genes); Staphylococcus epidermidis ATCC 12228 (7 genes); Staphylococcus haemolyticus JCSC1435 (7 genes); Staphylococcus capitis SK14 (7 genes)
Most common sites: TGTTTGTTTATGTTT, TGTTTAAATATGTTT, TGTTGTATAGTGTTT

Regulated gene orthologs, most conserved first:
- lacA (galactose-6-phosphate isomerase LacA subunit): 4 of 4 genomes (SA1997, SE1787, SH0842, STACA0001_1281)
- lacB (galactose-6-phosphate isomerase LacB subunit): 4 of 4 genomes (SA1996, SE1786, SH0843, STACA0001_1282)
- lacC (tagatose-6-phosphate kinase): 4 of 4 genomes (SA1995, SE1785, SH0844, STACA0001_1283)
- lacD (tagatose 1,6-diphosphate aldolase): 4 of 4 genomes (SA1994, SE1784, SH0845, STACA0001_1284)
- lacF (PTS system, lactose-specific IIA component): 4 of 4 genomes (SA1993, SE1783, SH0846, STACA0001_1285)
- lacE (PTS system, lactose-specific IIBC component): 4 of 4 genomes (SA1992, SE1782, SH0847, STACA0001_1286)
- lacG (6-phospho-beta-galactosidase): 4 of 4 genomes (SA1991, SE1781, SH0848, STACA0001_1287)
